hspb11 (ZFIN:ZDB-GENE-030131-5148)
Organism: Danio rerio
Type: Gene Ontology causal activity model

Annotated activities:
- hspb9l acts causally upstream of or within myosin filament organization [mutant phenotype: PMID 22205996]